alpha-pyrrolidinovalerophenone
Mus musculus, Comparative Toxicogenomics Database, MeSH C542924

Interactions in context:
- [alpha-pyrrolidinovalerophenone results in increased secretion of Dopamine] results in increased activity of [DRD1 protein co-treated with DRD2 protein] (PMID 24418703)

Effects on cell and tissue processes:
- alpha-pyrrolidinovalerophenone affects positive regulation of dopamine secretion, in Brain (PMID 24418703)
